Reaction: 3 Hydroxyphenylhexanoyl CoA = Phenyl hexa 2 enoyl CoA + H2O
Not balanced or not checked.
Compounds:
- 3 Hydroxyphenylhexanoyl CoA (MNXM1092458; biggM:R_3hphxacoa)
- Phenyl hexa 2 enoyl CoA (MNXM1094000; biggM:phxa2coa)
- H2O (WATER; mnx:WATER), H2O, charge 0, SMILES [H]O[H]

The same reaction in each source database:
- BiGG: H2O H2O + Phenyl hexa 2 enoyl CoA = 3 Hydroxyphenylhexanoyl CoA

Names: 3 hydroxyacyl Coa dehydratase 3R 3 hydroxyphenylhexanoyl CoA

Source identifiers: BiGG RECOAH15
MetaNetX MNXR162523
